2 nitrate(out) + H(+)(out) = 2 nitrate(in) + H(+)(in)
Rhea reaction RHEA:71539

Left side:
- 2 x nitrate (outside): CHEBI:17632; formula NO3, charge -1; SMILES O=[N+]([O-])[O-]
- H(+) [hydron] (outside): CHEBI:15378; formula H, charge 1; SMILES [H+]
Right side:
- 2 x nitrate (inside): CHEBI:17632; formula NO3, charge -1; SMILES O=[N+]([O-])[O-]
- H(+) [hydron] (inside): CHEBI:15378; formula H, charge 1; SMILES [H+]
Reaction SMILES (left to right): O=[N+]([O-])[O-].O=[N+]([O-])[O-].[H+]>>O=[N+]([O-])[O-].O=[N+]([O-])[O-].[H+]
Status: approved, transport across a membrane, chemically balanced.
Cross-references: MetaCyc TRANS-RXN-413

Enzymes curated in Swiss-Prot (4 proteins, 4 organisms):
- Homo sapiens (Human): SLC17A5, Sialin (Q9NRA2; physiological direction left-to-right; experimental; PMID:22778404)
- Mus musculus (Mouse): Slc17a5, Sialin (Q8BN82; physiological direction left-to-right; by similarity)
- Ovis aries (Sheep): SLC17A5, Sialin (Q9MZD1; physiological direction left-to-right; by similarity)
- Rattus norvegicus (Rat): Slc17a5, Sialin (Q5Q0U0; physiological direction left-to-right; by similarity)

Literature: PMID:22778404
